Reaction: water (CHEBI:15377) + dipeptide zwitterion (CHEBI:90799) => L-alpha-amino acid zwitterion (CHEBI:59869) + L-alpha-amino acid zwitterion (CHEBI:59869)

Catalytic residues:
- Arg237 (Arg127 in PDB 1m4l chain A, CATH 3.40.630.10): electrostatic stabiliser, hydrogen bond donor
- His179 (His69 in PDB 1m4l chain A, CATH 3.40.630.10): metal ligand
- Glu182 (Glu72 in PDB 1m4l chain A, CATH 3.40.630.10): metal ligand
- His306 (His196 in PDB 1m4l chain A, CATH 3.40.630.10): metal ligand
- Glu380 (Glu270 in PDB 1m4l chain A, CATH 3.40.630.10): covalently attached, electrofuge, electrophile, hydrogen bond acceptor, hydrogen bond donor, nucleophile, proton acceptor, proton donor

Mechanism proposal 1 (rating 3 of 3): This mechanism proposal involves the general acid/general base mechanism in which the water that attacks the peptide carbonyl is initially activated by the Zn/Glu270 system or by the C terminal carboxylic group of the substrate. We show the general acid/general base mechanism in which the water is activated by Zn/Glu270.
Step 1. Glu270 deprotonates the zinc activated water molecule. This activated hydroxide then attacks the carbonyl carbon of the peptide bond in a nucleophilic addition.
Step 2. The oxyanion initiates an elimination that cleaves the peptide bond. The amine side of the bond then deprotonates the carboxylic side.
Step 3. Water deprotonates Glu270, regenerating the active site.
Chemical components: bimolecular nucleophilic addition, intermediate terminated, inferred reaction step, overall product formed, native state of enzyme regenerated, rate-determining step, unimolecular elimination by the conjugate base, intermediate collapse, overall reactant used, intermediate formation, proton transfer
References: doi:10.1007/springerreference_37827; (PMID:3463986); (PMID:2386784); (PMID:19480013); (PMID:19552427); (PMID:20583802); (PMID:21732684); (PMID:7674922); (PMID:12554943); (PMID:11941507); (PMID:9867434); doi:10.1002/qua.10094

Mechanism proposal 2 (rating 3 of 3): This represents the nucleophilic mechanism in which Glu270 becomes covalently attached to the substrate and elimination of the amine portion of the substrate results in an anhydride intermediate.
Step 1. Glu270 attacks the carbonyl carbon of the peptide bond in a nucleophilic addition.
Step 2. The oxyanion collapses to eliminate the amine product with concomitant deprotonation of the zinc activated water.
Step 3. The activated water attacks the carbonyl group of the bound glutamate intermediate.
Step 4. The oxyanion collapses to form the final product and regenerate the enzyme active site.
Chemical components: bimolecular nucleophilic addition, enzyme-substrate complex formation, overall product formed, native state of enzyme regenerated, enzyme-substrate complex cleavage, unimolecular elimination by the conjugate base, overall reactant used, intermediate formation, proton transfer
References: (PMID:19480013); (PMID:19552427); (PMID:20583802); (PMID:21732684)

The enzyme is carboxypeptidase A (EC 3.4.17.1), M-CSA entry 171. Reference protein: CPA1 (P00730) of Bos taurus (Bovine).
A zinc dependent carboxypeptidase that catalyses the release of a C-terminal amino acid, but little or no action with -Asp, -Glu, -Arg, -Lys or -Pro.
